A KEGG ortholog group

Reactions catalysed:
- Daunorubicin <=> (13S)-13-Dihydrodaunorubicin (R06694)

Pathways:
- Biosynthesis of type II polyketide products (map01057)
- Biosynthesis of secondary metabolites (map01110)

Name of this ortholog: daunorubicin C-13 ketoreductase
KEGG ortholog K15956
Symbol: dnrU

References:
- Lomovskaya N et al. Doxorubicin overproduction in Streptomyces peucetius: cloning and characterization of the dnrU ketoreductase and dnrV genes and the doxA cytochrome P-450 hydroxylase gene. J Bacteriol 181:305-18 (1999) PMID:9864344
